MNXR123678: RXN66-147.c

Reaction: H(+) (MNXM1) + 2'-Hydroxynicotine (MNXM9739) = pseudooxynicotine (MNXM97093)
Mass and charge balanced.
Compounds:
- H(+) (MNXM1; mnx:PROTON), H, charge 1, SMILES [H+]
- 2'-Hydroxynicotine (MNXM9739; chebi:173488), C10H14N2O, charge 0, SMILES CN1CCC[C@@]1(O)C1=CC=CN=C1
- pseudooxynicotine (MNXM97093; chebi:66878), C10H15N2O, charge 1, SMILES C[NH2+]CCCC(=O)C1=CN=CC=C1

The same reaction in each source database:
- MetaCyc RXN66-147: 2'-hydroxynicotine => pseudooxynicotine
- ModelSEED rxn26796 (RXN66-147.c): 2'-hydroxynicotine = 1-butanone, 4-(methylamino)-1-(3-pyridinyl)-
